Predominant unresolved inflammation contributes in the development of chronic diseases related to particle exposure
Emerging Role of Immunosuppression in Diseases Induced by Micro- and Nano-Particles: Time to Revisit the Exclusive Inflammatory Scenario. François Huaux. Front Immunol. 2018;9:2364. PMC6252316, F1

Predominant unresolved inflammation contributes in the development of chronic diseases related to particle exposure. The pathological pathway classically described suggests that a predominant and persistent inflammatory process (in green) orchestrates fibrosis, cancer, and autoimmune diseases caused by particles (in yellow). Reactive particles induce an inflammatory cascade, which implies TNF-α, IL-1 α, and β, IFNs (IFN-γ and β), IL-17, and free radicals (ROS and RNS) and precedes the influx of inflammatory macrophages (M1 Mϕ), inflammatory myeloid cells (iMono, inflammatory monocytes; iNeut, inflammatory neutrophils), and effector T lymphocytes (T eff, comprising Th1, γδ T cells, and Th17). When immunosuppressive activities are insufficient, these pro-inflammatory mediators and cells persist and result in to uncontrolled cycle of injury. Pro-inflammatory cytokines are also considered as potent polypeptide growth factors for mesenchymal cells and ultimately induce fibrosis. Sustained production of free radicals induces irreversible DNA damage and results in carcinogenesis. Constant tissue damage and inflammation activate adaptive immunity, autoantibody production and autoimmunity.

Text mining of the figure suggests these Homo sapiens genes: IL17A, TNF, IL1B, IL1A
